Checkpoint clamp and clamp loader in crossover formation
DNA damage response clamp 9-1-1 promotes assembly of ZMM proteins for formation of crossovers and synaptonemal complex. Miki Shinohara, et al. J Cell Sci. 2015 Apr 15;128(8):1494-1506. PMC4518444, F6

A model of functions of the checkpoint clamp and clamp loader in crossover formation.A model of functions of the checkpoint clamp and clamp loader in crossover formation. Four possible pathways of meiotic recombination are shown. Rad51 and Dmc1 cooperate in pathways that display interhomolog bias (three leftmost pathways). Together with Rad51–Dmc1, the 9-1-1 clamp and Mec1 suppress intersister and ectopic recombination (right pathway). ZMM proteins specifically promote the ‘crossover-only’ pathway (third pathway from the left) by processing interhomolog joint molecules – this depends on Hop1–Red1–Mek1. The 9-1-1 clamp, but not Mec1, facilitates ZMM function on the crossover-only pathway. ZMM proteins might also promote intersister joint molecule formation. Non-crossover formation is independent of ZMM proteins (the leftmost pathway). Even in the absence of ZMM function, interhomolog joint molecules are formed (the second pathway from the left). In this pathway, joint molecules are resolved into either crossover or NCO.

Automatic matches of the figure's words to Homo sapiens gene names (unchecked): ATR, RAD51, DMC1
